Curated chemical-gene interactions, Comparative Toxicogenomics Database
Organism: Homo sapiens

The compound binds to protein:
- DCK (PMID 1318170)

Compound: 3'-amino-2',3'-dideoxycytidine (MeSH C039165)
